CellML model, repository biosimulations/biosimulations-physiome: Biophysically based mathematical modeling of interstitial cells of Cajal slow wave activity generated from a discrete unitary potential basis

Publication: PMID 19527643

This CellML model is known to run PCEnv. Because the model is in a CellML 1.1 format (as opposed to CellML 1.0) COR is unable to run the model. The units have been checked and they are consistent. Please note that the CellML model has been updated since the 2009 publication accccording the the first author's changes.
ABSTRACT: Spontaneously rhythmic pacemaker activity produced by interstitial cells of Cajal (ICC) is the result of the entrainment of unitary potential depolarizations generated at intracellular sites termed pacemaker units. In this study, we present a mathematical modeling framework that quantitatively represents the transmembrane ion flows and intracellular Ca2+ dynamics from a single ICC operating over the physiological membrane potential range. The mathematical model presented here extends our recently developed biophysically based pacemaker unit modeling framework by including mechanisms necessary for coordinating unitary potential events, such as a T-Type Ca2+ current, Vm-dependent K+ currents, and global Ca2+ diffusion. Model simulations produce spontaneously rhythmic slow wave depolarizations with an amplitude of 65 mV at a frequency of 17.4 cpm. Our model predicts that activity at the spatial scale of the pacemaker unit is fundamental for ICC slow wave generation, and Ca2+ influx from activation of the T-Type Ca2+ current is required for unitary potential entrainment. These results suggest that intracellular Ca2+ levels, particularly in the region local to the mitochondria and endoplasmic reticulum, significantly influence pacing frequency and synchronization of pacemaker unit discharge. Moreover, numerical investigations show that our ICC model is capable of qualitatively replicating a wide range of experimental observations.
In the study described here, Richard Faville et al. have developed a mathematical model of the ICC pacemaker potential. The model can be divided into two distinct components: the bulk cytoplasm and the pacemaker units. The later have been described previously (Faville et al., 2008, and the CellML description of this model can be found here). The pacemaker unit model quantitatively describes the transmembrane ion flows and intracellular Ca2+ dynamics from a single ICC pacemaker unit, and a schematic diagram of this model can be seen in the figure immediately below.
The combined model is described here in CellML 1.1. The pacemaker unit is defined and is imported into the bulk cytoplasm 10 times (note that the number of pacemaker units that could be used within the modelling framework is completely arbitrary, however 10 appears to be the minimum number required to adequately describe the pacemaker potential depolarisation). In order to embed the pacemaker model within the bulk cytoplasm modelling framework the original pacemaker model had to be modified slightly. This is because the it was only representative of pacemaker activity near the resting membrane potential of -70mV. In its modified form and embedded within the bulk cytoplasm it is now capable of simulating pacemaker activity under conditions of membrane depolarisation (Vm > -60mV). A full schematic diagram of the combined model is illustrated in the figure below.
The original paper reference is cited below:
Biophysically based mathematical modeling of interstitial cells of Cajal slow wave activity generated from a discrete unitary potential basis, R.A. Faville, A.J. Pullan, K.M. Sanders, S.D. Koh, C.M. Lloyd and N.P. Smith, 2009, Biophysical Journal, 96, 4834-4852. PubMed ID: 19527643

Component I_CaT
  values: g_CaT = 700 picosiemens, ECaT = 17 millivolt, alpha_OT = 800 first order rate constant, beta_OT = 72 first order rate constant, OCaT = 0
  I_CaT = g_CaT * OCaT * (Vm - ECaT)
  d(OCaT)/dtime = alpha_OT * dT * fT * (1 - OCaT) - beta_OT * OCaT
Component I_CaT_d_gate
  values: dT = 0.01, A_dT1 = 0.0025 second, k_dT = -0.6 per millivolt, V_dT = -53 millivolt
  infinity_dT = 1 / (1 + exp(k_dT * (Vm - V_dT)))
  tau_dT1 = A_dT1
  d(dT)/dtime = (infinity_dT - dT) / tau_dT1
Component I_CaT_f_gate
  values: fT = 0.001, A_fT1 = 0.019 second, A_fT2 = 6.75 second, A_fT3 = 2 per millivolt, A_fT4 = -40 millivolt, k_fT = 1 per millivolt, V_fT = -65 millivolt
  infinity_fT = 1 / (1 + exp(k_fT * (Vm - V_fT)))
  tau_fT1 = A_fT1 + (A_fT2 - A_fT1) / (1 + exp(A_fT3 * (Vm - A_fT4)))
  d(fT)/dtime = (infinity_fT - fT) / tau_fT1
Component I_CaExt
  values: gCaExt = 100 femtoampere, KCaExt = 1 micromolar
  I_CaExt = gCaExt * CCy / (KCaExt + CCy)
Component I_Kv1_1
  values: g_Kv1_1 = 10 picosiemens
  I_Kv1_1 = g_Kv1_1 * dv1_1 * fv1_1 * (Vm - EK)
Component I_Kv1_1_d_gate
  values: dv1_1 = 0, A_dv1_11a = 0 first order rate constant, A_dv1_11b = 250 first order rate constant, A_dv1_11c = -0.077 per millivolt, A_dv1_11d = -4.8 millivolt, A_dv1_12 = 0.8, A_dv1_13 = -0.13 per millivolt, A_dv1_14 = -25 millivolt
  alpha_dv1_1 = A_dv1_11 * (A_dv1_12 / (1 + exp(A_dv1_13 * (Vm - A_dv1_14))) + 1 - A_dv1_12)
  beta_dv1_1 = A_dv1_11 * (A_dv1_12 - A_dv1_12 / (1 + exp(A_dv1_13 * (Vm - A_dv1_14))))
  A_dv1_11 = A_dv1_11a + (A_dv1_11b - A_dv1_11a) / (1 + exp(A_dv1_11c * (Vm - A_dv1_11d)))
  d(dv1_1)/dtime = alpha_dv1_1 * (1 - dv1_1) - beta_dv1_1 * dv1_1
Component I_Kv1_1_f_gate
  values: fv1_1 = 1, A_fv1_11 = 333 first order rate constant, A_fv1_12 = 0.1, A_fv1_13 = 0.23 per millivolt, A_fv1_14 = -44.8 millivolt
  alpha_fv1_1 = A_fv1_11 * (A_fv1_12 / (1 + exp(A_fv1_13 * (Vm - A_fv1_14))) + 1 - A_fv1_12)
  beta_fv1_1 = A_fv1_11 * (A_fv1_12 - A_fv1_12 / (1 + exp(A_fv1_13 * (Vm - A_fv1_14))))
  d(fv1_1)/dtime = alpha_fv1_1 * (1 - fv1_1) - beta_fv1_1 * fv1_1
Component I_KERG
  values: g_KERG = 10 picosiemens
  I_KERG = g_KERG * dERG * (Vm - EK)
Component I_KERG_d_gate
  values: dERG = 0, A_dERG1 = 1000 first order rate constant, A_dERG2 = 0.7, A_dERG3 = -0.56 per millivolt, A_dERG4 = 30 millivolt
  alpha_dERG = A_dERG1 * (A_dERG2 / (1 + exp(A_dERG3 * (Vm - A_dERG4))) + 1 - A_dERG2)
  beta_dERG = A_dERG1 * (A_dERG2 - A_dERG2 / (1 + exp(A_dERG3 * (Vm - A_dERG4))))
  d(dERG)/dtime = alpha_dERG * (1 - dERG) - beta_dERG * dERG
Component I_KB
  values: g_KB = 6 picosiemens
  I_KB = g_KB * (Vm - EK)
Component I_Na
  values: g_Na = 2000 picosiemens
  I_Na = g_Na * dNa * fNa * (Vm - ENa_Cy)
Component I_Na_d_gate
  values: dNa = 0, A_dNa1a = 250 first order rate constant, A_dNa1b = 1000 first order rate constant, A_dNa1c = -0.2 per millivolt, A_dNa1d = -15 millivolt, A_dNa2 = 1, A_dNa3 = -0.147 per millivolt, A_dNa4 = -35.3 millivolt
  alpha_dNa = A_dNa1 * (A_dNa2 / (1 + exp(A_dNa3 * (Vm - A_dNa4))) + 1 - A_dNa2)
  beta_dNa = A_dNa1 * (A_dNa2 - A_dNa2 / (1 + exp(A_dNa3 * (Vm - A_dNa4))))
  A_dNa1 = A_dNa1a + (A_dNa1b - A_dNa1a) / (1 + exp(A_dNa1c * (Vm - A_dNa1d)))
  d(dNa)/dtime = alpha_dNa * (1 - dNa) - beta_dNa * dNa
Component I_Na_f_gate
  values: fNa = 0.1, A_fNa1a = 10 first order rate constant, A_fNa1b = 50 first order rate constant, A_fNa1c = -0.036 per millivolt, A_fNa1d = -38 millivolt, A_fNa2 = 1, A_fNa3 = 0.167 per millivolt, A_fNa4 = -83 millivolt
  alpha_fNa = A_fNa1 * (A_fNa2 / (1 + exp(A_fNa3 * (Vm - A_fNa4))) + 1 - A_fNa2)
  beta_fNa = A_fNa1 * (A_fNa2 - A_fNa2 / (1 + exp(A_fNa3 * (Vm - A_fNa4))))
  A_fNa1 = A_fNa1a + (A_fNa1b - A_fNa1a) / (1 + exp(A_fNa1c * (Vm - A_fNa1d)))
  d(fNa)/dtime = alpha_fNa * (1 - fNa) - beta_fNa * fNa
Component I_L
  values: g_L = 0.2 picosiemens, EL = 0 millivolt
  I_L = g_L * (Vm - EL)
Component membrane
  values: Vm = -70 millivolt, Cm = 20 picofarad
  d(Vm)/dtime = (-1 / Cm) * (I_ion_Cy + I_ion_PU1 + I_ion_PU2 + I_ion_PU3 + I_ion_PU4 + I_ion_PU5 + I_ion_PU6 + I_ion_PU7 + I_ion_PU8 + I_ion_PU9 + I_ion_PU10)
  I_ion_Cy = I_CaT + I_CaExt + I_Kv1_1 + I_KERG + I_KB + I_Na + I_L
Component Nerst_potentials
  ECa_Cy = R * T / (2 * F) * ln(CO / CCy)
  ENa_Cy = R * T / F * ln(NO / Ni)
  EK = R * T / F * ln(KO / Ki)
Component CCy
  values: CCy = 0.12 micromolar, lambda_S2_Cy = 0.001, delta_SCy = 0.002 micromolar per coulomb
  d(CCy)/dtime = JCy - (lambda_S2_Cy * JS2Cy1 + lambda_S2_Cy * JS2Cy2 + lambda_S2_Cy * JS2Cy3 + lambda_S2_Cy * JS2Cy4 + lambda_S2_Cy * JS2Cy5 + lambda_S2_Cy * JS2Cy6 + lambda_S2_Cy * JS2Cy7 + lambda_S2_Cy * JS2Cy8 + lambda_S2_Cy * JS2Cy9 + lambda_S2_Cy * JS2Cy10 + delta_SCy / 2 * (I_CaT + I_CaExt))
Component JS2Cy
  values: mu_S2Cy1 = 0 first order rate constant, mu_S2Cy2 = 0.3361 first order rate constant, mu_S2Cy3 = 0.3658 first order rate constant, mu_S2Cy4 = 0.4357 first order rate constant, mu_S2Cy5 = 0.5351 first order rate constant, mu_S2Cy6 = 0.6366 first order rate constant, mu_S2Cy7 = 0.7386 first order rate constant, mu_S2Cy8 = 0.8361 first order rate constant, mu_S2Cy9 = 0.932 first order rate constant, mu_S2Cy10 = 1.0185 first order rate constant
  JS2Cy1 = mu_S2Cy1 * (CCy - CS21)
  JS2Cy2 = mu_S2Cy2 * (CCy - CS22)
  JS2Cy3 = mu_S2Cy3 * (CCy - CS23)
  JS2Cy4 = mu_S2Cy4 * (CCy - CS24)
  JS2Cy5 = mu_S2Cy5 * (CCy - CS25)
  JS2Cy6 = mu_S2Cy6 * (CCy - CS26)
  JS2Cy7 = mu_S2Cy7 * (CCy - CS27)
  JS2Cy8 = mu_S2Cy8 * (CCy - CS28)
  JS2Cy9 = mu_S2Cy9 * (CCy - CS29)
  JS2Cy10 = mu_S2Cy10 * (CCy - CS210)
Component JS1S2
  values: mu_A = 0.3 first order rate constant, mu_B = 0.24 first order rate constant
  JS1S2_1 = mu_S1S2_1 * (CS21 - CS11)
  JS1S2_2 = mu_S1S2_2 * (CS22 - CS12)
  JS1S2_3 = mu_S1S2_3 * (CS23 - CS13)
  JS1S2_4 = mu_S1S2_4 * (CS24 - CS14)
  JS1S2_5 = mu_S1S2_5 * (CS25 - CS15)
  JS1S2_6 = mu_S1S2_6 * (CS26 - CS16)
  JS1S2_7 = mu_S1S2_7 * (CS27 - CS17)
  JS1S2_8 = mu_S1S2_8 * (CS28 - CS18)
  JS1S2_9 = mu_S1S2_9 * (CS29 - CS19)
  JS1S2_10 = mu_S1S2_10 * (CS210 - CS110)
  mu_S1S2_1 = mu_A + (mu_B - mu_A) * (1 - 1) / (n_PU - 1)
  mu_S1S2_2 = mu_A + (mu_B - mu_A) * (2 - 1) / (n_PU - 1)
  mu_S1S2_3 = mu_A + (mu_B - mu_A) * (3 - 1) / (n_PU - 1)
  mu_S1S2_4 = mu_A + (mu_B - mu_A) * (4 - 1) / (n_PU - 1)
  mu_S1S2_5 = mu_A + (mu_B - mu_A) * (5 - 1) / (n_PU - 1)
  mu_S1S2_6 = mu_A + (mu_B - mu_A) * (6 - 1) / (n_PU - 1)
  mu_S1S2_7 = mu_A + (mu_B - mu_A) * (7 - 1) / (n_PU - 1)
  mu_S1S2_8 = mu_A + (mu_B - mu_A) * (8 - 1) / (n_PU - 1)
  mu_S1S2_9 = mu_A + (mu_B - mu_A) * (9 - 1) / (n_PU - 1)
  mu_S1S2_10 = mu_A + (mu_B - mu_A) * (10 - 1) / (n_PU - 1)
Component JCy
  values: mu_Cy = 1.3 first order rate constant, C_infinity = 0.12 micromolar
  JCy = mu_Cy * (C_infinity - CCy)
Component model_parameters
  values: R = 0.008314 attojoule per zeptomole kelvin, F = 0.09649 femtocoulomb per zeptomole, T = 310.16 kelvin, CO = 1800 micromolar, KO = 5400 micromolar, Ki = 145000 micromolar, NO = 140000 micromolar, Ni = 10000 micromolar, P = 1 micromolar, n_PU = 10